Text mining of the figure suggests these Homo sapiens genes: SRC, GSK3B, E2F1, CTNNB1, ATF4

Caption: Induction of ER stress causes activation of the PERK-eIF2α pathway and leads to autophagy. Induction of miR184 and miR215 inhibits cell cycle whereas inhibition of Src causes a decrease in cell migration of t10,c12 CLA-treated cancer cells.
Paper: Trans10,cis12 conjugated linoleic acid inhibits proliferation and migration of ovarian cancer cells by inducing ER stress, autophagy, and modulation of Src. Mian M. K. Shahzad, et al. PLoS One. 2018;13(1):e0189524. PMC5764254, F7
Pathway figure: Trans10,cis12 conjugated linoleic acid inhibits proliferation and migration of ovarian cancer cells by inducing ER stress, autophagy, and modulation of Src
